SynGO synapse annotation of Rims2
GO-CAM causal activity model. Organism: Mus musculus.
Rationale: It is demonstrated that RIM2 is required to maintain the structural integrity of the active zone. Genetic removal of active zone proteins RIM1, RIM2, ELKS1 and ELKS2 leads to a loss of Bassoon, Munc13 and Piccolo, and a reduction of RIMBP2 and Cav2.1 (Figure 1), thus showing a severe reduction of the active zone. In line with disruption of the active zone, multiple essential functions of the presynaptic terminal are affected, including vesicle docking (figure 2), vesicle priming (figure 7), spontaneous and action potential induced fusion (figure 3 and 5) and calcium influx (figure 4). Removal of RIM1/2 or ELKS1/2 alone is not sufficient to disrupt the active zone (figure 7). 10/4/2017 Pim - I have added the link to SynGO ID #116 that shows that RIM2 is itself localized to the AZ. I think this strengthens the selected term.. Experimental description: The quadruple homozygote floxed mice for RIM1αβ, RIM2αβγ, ELKS1α, and ELKS2α were generated by crossing single conditional knockout mice (Kaeser et al., 2008; Kaeser et al., 2009; Kaeser et al., 2011 ; Liu et al., 2014).

Annotated activities:
1. structural constituent of presynaptic active zone, enabled by Rims2 [cell fractionation, cell-based assay, confocal microscopy, electron microscopy, knockout, patch-clamp recording, qualitative western immunoblotting: PMID 27537483]
   occurs in: hippocampal formation [PMID 27537483]

Gene products: Rims2